OptFlux repository model iAC560: *Limonene and Pinene Degradation
Organism: Leishmania major strain Friedlin
8 reactions and 10 genes.

reaction | equation | compartment | EC | gene rule | PMID
ALDD19m: Aldehyde:NAD+ oxidoreductase | H2O + NAD+ + Perillyl aldehyde => H + Nicotinamide adenine dinucleotide reduced + Perillic acid | mitochondria | 1.2.1.3 | LmjF25.1120 | -
APIND: alpha-Pinene dehydrogenase | alpha Pinene + H + Nicotinamide adenine dinucleotide reduced + O2 => H2O + Myrtenol + NAD+ | cytosol | - | LmjF27.0090 | -
APINM: alpha-Pinene monooxygenase | alpha Pinene + 2 H + O2 => H2O + Pinocarveol | cytosol | - | LmjF27.0090 | -
DM5ATm: 2,6-Dimethyl-5-methylene-3-oxo-heptanoyl-CoA C-acetyltransferase | 2 6 Dimethyl 5 methylene 3 oxo heptanoyl CoA + CoA => 3 Isopropylbut 3 enoyl CoA + Propanoyl CoA | mitochondria | - | LmjF05.0180 or LmjF25.0020 | -
ECOAH13g: cis-2-Methyl-5-isopropylhexa-2,5-dienoyl-CoA hydro-lyase | cis 2 Methyl 5 isopropylhexa 2 5 dienoyl CoA + H2O <=> 3 Oxodecanoyl CoA | glycosome | 4.2.1.17 | LmjF33.2600 or LmjF32.3680 or LmjF18.0580 | -
ECOAH14g: trans-2-Methyl-5-isopropylhexa-2,5-dienoyl-CoA hydro-lyase | H2O + trans 2 Methyl 5 isopropylhexa 2 5 dienoyl CoA <=> 3 Oxodecanoyl CoA | glycosome | 4.2.1.17 | LmjF33.2600 or LmjF18.0580 or LmjF32.3680 | -
ECOAH13m: cis-2-Methyl-5-isopropylhexa-2,5-dienoyl-CoA hydro-lyase | cis 2 Methyl 5 isopropylhexa 2 5 dienoyl CoA + H2O <=> 3 Oxodecanoyl CoA | mitochondria | 4.2.1.17 | LmjF29.2310 or LmjF26.1550 or LmjF35.0360 | -
ECOAH14m: trans-2-Methyl-5-isopropylhexa-2,5-dienoyl-CoA hydro-lyase | H2O + trans 2 Methyl 5 isopropylhexa 2 5 dienoyl CoA <=> 3 Oxodecanoyl CoA | mitochondria | 4.2.1.17 | LmjF29.2310 or LmjF35.0360 or LmjF26.1550 | -

Genes: LmjF25.1120, LmjF27.0090, LmjF05.0180, LmjF25.0020, LmjF33.2600, LmjF32.3680, LmjF18.0580, LmjF29.2310, LmjF26.1550, LmjF35.0360